Translation in Escherichia coli ABU 83972
Subsystem of iECABU_c1320, a genome-scale metabolic model of Escherichia coli ABU 83972. It holds 1 reaction and 1 gene.

1. Pseudouridylate synthase
   2 H+ + Alpha-D-Ribose 5-phosphate + Uracil -> H2O + Pseudouridine 5 phosphate C9H11N2O9P  (cytosol)
   Genes: rluD